Organism: Homo sapiens

Regulation collected from pathway and interaction resources:
1. Binding partners, no direction known: COG3 [HINT, HPRD; PMID 11929878, 33961781, 11980916, 15047703]; COG4 [HINT, HPRD, SPIKE; PMID 11929878, 11980916, 15047703, 33961781, 17145710]

Intercellular roles and location: intracellular

Target: COG1
Identifier: Q8WTW3
Protein name: Conserved oligomeric Golgi complex subunit 1